Category: MFS;SLC;SLC22
Organism: Homo sapiens
Source: Almen2009, classes

Members (22):
SLC22A1, SLC22A10, SLC22A11, SLC22A12, SLC22A13, SLC22A14, SLC22A15, SLC22A16, SLC22A17, SLC22A2, SLC22A20P, SLC22A23, SLC22A24, SLC22A25, SLC22A31, SLC22A4, SLC22A6, SLC22A7, SLC22A9, SLC67A1, SVOP, SVOPL